bisabolene biosynthesis (engineered) (MetaCyc pathway; reactions matched in BKMS-react)

- isopentenyl-diphosphate DELTA-isomerase (EC 5.3.3.2) [Homo sapiens IDI1, IDI2; Mus musculus Idi1, Idi2; Saccharomyces cerevisiae S288C IDI1; Escherichia coli K-12 idi; Arabidopsis thaliana IPP1, IPP2; Bacillus subtilis subsp. subtilis str. 168 fni]: Isopentenyl diphosphate = dimethylallyl diphosphate
   note: natural substrates
   ids: KEGG R01123; MetaCyc IPPISOM-RXN; SABIO-RK 1382; BRENDA BR247
- dimethylallyltranstransferase (EC 2.5.1.1) [Homo sapiens FDPS, GGPS1; Mus musculus Fdps, Ggps1; Saccharomyces cerevisiae S288C ERG20, BTS1; Arabidopsis thaliana FPS1, FPS2, GGPPS1, GGPPS2, GGPP3, GGPP4, GGPP6, At2g18620, At3g14510, GGPPS9, At3g20160, At3g29430]; (2E,6E)-farnesyl diphosphate synthase (EC 2.5.1.10) [Homo sapiens FDPS, GGPS1; Mus musculus Fdps, Ggps1; Saccharomyces cerevisiae S288C ERG20, BTS1; Escherichia coli K-12 ispA; Arabidopsis thaliana FPS1, FPS2, GGPPS1, GGPPS2, GGPP3, GGPP4, GGPP6, At2g18620, At3g14510, GGPPS9, At3g20160, At3g29430; Bacillus subtilis subsp. subtilis str. 168 ispA]; geranylgeranyl diphosphate synthase (EC 2.5.1.29) [Homo sapiens GGPS1; Mus musculus Ggps1; Saccharomyces cerevisiae S288C BTS1; Arabidopsis thaliana GGPPS1, GGPPS2, GGPP3, GGPP4, GGPP6, At2g18620, At3g14510, GGPPS9, At3g20160, At3g29430, At3g32040, SPS1]: geranyl diphosphate + isopentenyl diphosphate = diphosphate + (2E,6E)-farnesyl diphosphate
   note: natural substrates
   ids: KEGG R02003; MetaCyc FPPSYN-RXN; SABIO-RK 2041; BRENDA BR47562
- dimethylallyltranstransferase (EC 2.5.1.1) [Homo sapiens FDPS, GGPS1; Mus musculus Fdps, Ggps1; Saccharomyces cerevisiae S288C ERG20, BTS1; Arabidopsis thaliana FPS1, FPS2, GGPPS1, GGPPS2, GGPP3, GGPP4, GGPP6, At2g18620, At3g14510, GGPPS9, At3g20160, At3g29430]; (2E,6E)-farnesyl diphosphate synthase (EC 2.5.1.10) [Homo sapiens FDPS, GGPS1; Mus musculus Fdps, Ggps1; Saccharomyces cerevisiae S288C ERG20, BTS1; Escherichia coli K-12 ispA; Arabidopsis thaliana FPS1, FPS2, GGPPS1, GGPPS2, GGPP3, GGPP4, GGPP6, At2g18620, At3g14510, GGPPS9, At3g20160, At3g29430; Bacillus subtilis subsp. subtilis str. 168 ispA]; geranylgeranyl diphosphate synthase (EC 2.5.1.29) [Homo sapiens GGPS1; Mus musculus Ggps1; Saccharomyces cerevisiae S288C BTS1; Arabidopsis thaliana GGPPS1, GGPPS2, GGPP3, GGPP4, GGPP6, At2g18620, At3g14510, GGPPS9, At3g20160, At3g29430, At3g32040, SPS1]; chrysanthemyl diphosphate synthase (EC 2.5.1.67); lavandulyl diphosphate synthase (EC 2.5.1.69): dimethylallyl diphosphate + isopentenyl diphosphate = diphosphate + geranyl diphosphate
   note: natural substrates
   ids: KEGG R01658; MetaCyc GPPSYN-RXN; SABIO-RK 1793; BRENDA BR47563
- alpha-bisabolene synthase (EC 4.2.3.38): (2E,6E)-farnesyl diphosphate = (E)-alpha-bisabolene + diphosphate
   note: natural substrates
   ids: KEGG R08370; MetaCyc RXN-8550; BRENDA BR49017
- (S)-beta-bisabolene synthase (EC 4.2.3.55) [Arabidopsis thaliana BS]: (2E,6E)-farnesyl diphosphate = (S)-beta-bisabolene + diphosphate
   note: natural substrates
   ids: MetaCyc RXN-8429; BRENDA BR49263
- (E)-gamma-bisabolene synthase (EC 4.2.3.59): (2E,6E)-farnesyl diphosphate = (E)-gamma-bisabolene + diphosphate
   note: natural substrates
   ids: MetaCyc RXN-8549; BRENDA BR49265
Gene names in square brackets are Swiss-Prot proteins with that EC number.